NMT1 (N-myristoyltransferase 1)
Signalling relations curated in SPIKE. Organism: Homo sapiens.

- Interacts with: TP53 (IP) [PMID 16530191]; CAPN2 (IP) [PMID 16530191]